EC 1.8.4.14: L-methionine (R)-S-oxide reductase (BRENDA)
Synonyms: fRMsr, methionine sulfoxide reductase, methionine-R-sulfoxide reductase, NMV_2074, TafRMsr
KEGG pathways: Cysteine and methionine metabolism
BRENDA pathways: methionine metabolism

Protein:
- Escherichia coli, Escherichia coli MC1061, Thermoplasma acidophilum [Weissbach 2005, Etienne 2003, Kim 2014a]
- A0A0Y6TLH6 (serogroup C); Neisseria meningitidis, Neisseria meningitidis 8013 [Gruez 2010]
- msrC (P76270); Escherichia coli [Lin 2007]
- Ta0848 (Q9HJW5); Thermoplasma acidophilum [Kim 2014b]

Substrates and products:
- in the absence of thioredoxin, 1 mol of Met/subunit is formed; Neisseria meningitidis, Neisseria meningitidis 8013 [Gruez 2010]
- no activity with peptide-L-methionine-(R)-S-oxide; Escherichia coli [Weissbach 2005]
- L-methionine (R)-S-oxide + thioredoxin -> L-methionine + thioredoxin disulfide + H2O; Neisseria meningitidis, Neisseria meningitidis 8013 [Gruez 2010]
- L-methionine (R)-S-oxide + thioredoxin -> L-methionine + thioredoxin disulfide + H2O (fRMsr exhibits the highest Met-(R)-O reductase activity when all components of the NADPHTrxR-Trx system are present in the reaction. The enzyme is not able to reduce L-methionine (S)-S-oxide, Met sulfone, dimethyl sulfoxide, or MetO when present in the synthetic peptide NH2-Pro-Thr-Ser-Met-(RS)-O-Glu-His-Val-NH2. Escherichia coli fRMsr is the first GAF domain family member to show enzymatic activity); Escherichia coli [Lin 2007]
- L-methionine (R)-S-oxide + thioredoxin -> L-methionine + thioredoxin disulfide + H2O (the enzyme exhibits strict substrate specificity toward free L-methionine (R)-S-oxide and is unable to reduce dabsylated (peptidyl) L-methionine (R)-S-oxide, free L-methionine S-oxide, or dimethylsulfoxide); Thermoplasma acidophilum [Kim 2014b]
- L-methionine (R)-S-oxide + thioredoxin -> L-methionine + thioredoxin disulfide + H2O (the enzyme only reduces the free form of methionine-R-sulfoxide); Thermoplasma acidophilum [Kim 2014a]
- L-methionine (R)-sulfoxide + thioredoxin -> L-methionine + thioredoxin disulfide + H2O; Escherichia coli, Escherichia coli MC1061 [Etienne 2003]
- L-methionine + thioredoxin disulfide + H2O -> L-methionine (R)-S-oxide + thioredoxin (enzyme specific for free L-methionine-(R)-sulfoxide and not met-R-(o) in peptide linkage); Escherichia coli, Escherichia coli MC1061 [Etienne 2003]
- L-methionine-(R)-S-oxide + thioredoxin -> L-methionine + thioredoxin disulfide + H2O; Escherichia coli [Weissbach 2005]

Cofactors:
- dithiothreitol (DTT can replace NADPH, but is much less effective); Escherichia coli [Etienne 2003]
- NADPH (absolute requirement); Escherichia coli [Etienne 2003]
- thioredoxin (omission results in a 70% drop in activity); Escherichia coli [Etienne 2003]

KM:
- 0.0098 mM for thioredoxin; Escherichia coli [Lin 2007]
- 0.015 mM for thioredoxin (mutant C94A/C136A, 25°C, pH 8.0); Neisseria meningitidis [Gruez 2010]
- 0.016 mM for thioredoxin (mutant C84A/C94A/C136A, 25°C, pH 8.0); Neisseria meningitidis [Gruez 2010]
- 0.024 mM for thioredoxin (mutant C94A , 25°C, pH 8.0); Neisseria meningitidis [Gruez 2010]
- 0.027 mM for thioredoxin (mutant C136A, 25°C, pH 8.0); Neisseria meningitidis [Gruez 2010]
- 0.04 mM for thioredoxin (mutant C84A/C136A, 25°C, pH 8.0); Neisseria meningitidis [Gruez 2010]
- 0.04 mM for thioredoxin (wild-type, 25°C, pH 8.0); Neisseria meningitidis [Gruez 2010]
- 0.05 mM for thioredoxin (mutant C84A, 25°C, pH 8.0); Neisseria meningitidis [Gruez 2010]
- 0.33 mM for L-methionine (R)-S-oxide (pH 7.5, 25°C, mutant enzyme C60S); Thermoplasma acidophilum [Kim 2014a, Kim 2014b]
- 0.4 mM for L-methionine (R)-S-oxide (pH 7.5, 25°C, wild-type enzyme); Thermoplasma acidophilum [Kim 2014a, Kim 2014b]
- 0.47 mM for L-methionine (R)-S-oxide (pH 7.5, 25°C, mutant enzyme C15S); Thermoplasma acidophilum [Kim 2014a, Kim 2014b]
- 12 mM for L-methionine (R)-S-oxide (mutant C84A/C136A, 25°C, pH 8.0); Neisseria meningitidis [Gruez 2010]
- 18 mM for L-methionine (R)-S-oxide (mutant C94A/C136A, 25°C, pH 8.0); Neisseria meningitidis [Gruez 2010]
- 2 mM for L-methionine (R)-S-oxide (wild-type, 25°C, pH 8.0); Neisseria meningitidis [Gruez 2010]
- 2.2 mM for L-methionine (R)-S-oxide (mutant C136A, 25°C, pH 8.0); Neisseria meningitidis [Gruez 2010]
- 3.9 mM for L-methionine (R)-S-oxide; Escherichia coli [Lin 2007]
- 30 mM for L-methionine (R)-S-oxide (mutant C84A, 25°C, pH 8.0); Neisseria meningitidis [Gruez 2010]
- 30 mM for L-methionine (R)-S-oxide (mutant C84A/C94A/C136A, 25°C, pH 8.0); Neisseria meningitidis [Gruez 2010]
- 32 mM for L-methionine (R)-S-oxide (mutant C94A , 25°C, pH 8.0); Neisseria meningitidis [Gruez 2010]

kcat:
- 0.003 s-1 for L-methionine (R)-S-oxide (pH 7.5, 25°C, mutant enzyme C60S); Thermoplasma acidophilum [Kim 2014b]
- 0.0033 s-1 for L-methionine (R)-S-oxide (pH 7.5, 25°C, mutant enzyme C60S); Thermoplasma acidophilum [Kim 2014a]
- 0.268 s-1 for L-methionine (R)-S-oxide (pH 7.5, 25°C, wild-type enzyme); Thermoplasma acidophilum [Kim 2014a]
- 0.29 s-1 for L-methionine (R)-S-oxide (pH 7.5, 25°C, mutant enzyme C15S); Thermoplasma acidophilum [Kim 2014a, Kim 2014b]
- 1 s-1 for L-methionine (R)-S-oxide (mutant C84A/C94A/C136A, 25°C, pH 8.0); Neisseria meningitidis [Gruez 2010]
- 1 s-1 for L-methionine (R)-S-oxide (mutant C94A , 25°C, pH 8.0); Neisseria meningitidis [Gruez 2010]
- 13 s-1 for L-methionine (R)-S-oxide (mutant C94A/C136A, 25°C, pH 8.0); Neisseria meningitidis [Gruez 2010]
- 14 s-1 for L-methionine (R)-S-oxide (wild-type, 25°C, pH 8.0); Neisseria meningitidis [Gruez 2010]
- 18 s-1 for L-methionine (R)-S-oxide (mutant C84A, 25°C, pH 8.0); Neisseria meningitidis [Gruez 2010]
- 2.6 s-1 for L-methionine (R)-S-oxide (mutant C84A/C136A, 25°C, pH 8.0); Neisseria meningitidis [Gruez 2010]
- 2.8 s-1 for L-methionine (R)-S-oxide (pH 7.5, 25°C, wild-type enzyme); Thermoplasma acidophilum [Kim 2014b]
- 6.9 s-1 for L-methionine (R)-S-oxide; Escherichia coli [Lin 2007]
- 8.5 s-1 for L-methionine (R)-S-oxide (mutant C136A, 25°C, pH 8.0); Neisseria meningitidis [Gruez 2010]

kcat/KM:
- 0.01 mM-1 s-1 for L-methionine (R)-S-oxide (pH 7.5, 25°C, mutant enzyme C60S); Thermoplasma acidophilum [Kim 2014a, Kim 2014b]
- 0.62 mM-1 s-1 for L-methionine (R)-S-oxide (pH 7.5, 25°C, mutant enzyme C15S); Thermoplasma acidophilum [Kim 2014a, Kim 2014b]
- 0.67 mM-1 s-1 for L-methionine (R)-S-oxide (pH 7.5, 25°C, wild-type enzyme); Thermoplasma acidophilum [Kim 2014a, Kim 2014b]

Variants:
- C118A (inactive); Neisseria meningitidis [Gruez 2010]
- C136A (about 60% of the catalytic efficiency of wild-type); Neisseria meningitidis [Gruez 2010]
- C15S (kcat and Km values of C15S are similar to those of wild type. Cells expressing the C15S mutant enzyme show similar growth to wild type-expressing cells); Thermoplasma acidophilum [Kim 2014b]
- C15S (mutant exhibits apparent activity. The kcat and Km values of the mutant enzyme are similar to those of wild type, showing that Cys15 is dispensable for catalysis); Thermoplasma acidophilum [Kim 2014a]
- C60S (mutant exhibits apparent activity. The kcat value is dramatically reduced in the C60S mutant (80fold lower), while the Km value does not significantly change compared to wild type); Thermoplasma acidophilum [Kim 2014a]
- C60S (the kcat value is reduced in the C60S mutant (80fold lower), while the Km value does not significantly change compared to wild type. In cells expressing C60S, growth is not observed during a 3-day incubation but observed at a 7-day incubation); Thermoplasma acidophilum [Kim 2014b]
- C84A (about 120% of the catalytic efficiency of wild-type); Neisseria meningitidis [Gruez 2010]
- C84A/C136A (catalytic efficiency similar to wild-type); Neisseria meningitidis [Gruez 2010]
- C84A/C94A/C136A (about 35% of the catalytic efficiency of wild-type); Neisseria meningitidis [Gruez 2010]
- C84S (activity is not detectable. Cells expressing C84S do not grow in the methionione sulfoxide medium at all); Thermoplasma acidophilum [Kim 2014b]
- C84S (no detectable activity. Cells expressing C84S do not grow in the Met-O medium at all); Thermoplasma acidophilum [Kim 2014a]
- C94A (about 40% of the catalytic efficiency of wild-type); Neisseria meningitidis [Gruez 2010]
- C94A/C136A (about 35% of the catalytic efficiency of wild-type); Neisseria meningitidis [Gruez 2010]

Subunits:
- dimer (2 * 15924, calculated from sequence); Thermoplasma acidophilum [Kim 2014b]
- dimer (2 * 18166, calculated); Neisseria meningitidis [Gruez 2010]

Molecular weight:
- 15924 Da (2 * 15924, calculated from sequence); Thermoplasma acidophilum [Kim 2014b]
- 18166 Da (2 * 18166, calculated); Neisseria meningitidis [Gruez 2010]
- 36330 Da (mass spectrometry under non-denaturing conditions); Neisseria meningitidis [Gruez 2010]

pH optimum:
- 7.5 (assay at); Thermoplasma acidophilum [Kim 2014b]

Temperature optimum:
- 25 °C (assay at); Thermoplasma acidophilum [Kim 2014b]

Oxidation stability:
- cells expressing the wild-type enzyme and C15S mutant enzyme exhibit increased resistance to H2O2-mediated oxidative stress. The resistance is similar to that of the wild type-expressing cells. In contrast, cells expressing both the C84S and C60S mutants show no resistance to the peroxide treatment; Thermoplasma acidophilum [Kim 2014b]

Crystal structure:
- hanging drop vapor diffusion method. Crystals from native and mutant enzyme grew at 20°C within 2 days. To obtain a substrate-bound form, the crystals of the C84S mutant enzyme are soaked with the mother liquid containing 10 mM Met-R-O at 22°C for 1 h; Thermoplasma acidophilum [Kim 2014b]
- hanging-drop vapor diffusion method at 20°C. Crystal structure is determined in native form and in a complex with the substrate; Thermoplasma acidophilum [Kim 2014a]
- in complex with methionine sulfoxide, to 1.25 A resolution. Residue C118 is the catalytic Cys on which a sulfenic acid is formed; Neisseria meningitidis [Gruez 2010]

Cloning:
- expression in Escherichia coli; Neisseria meningitidis [Gruez 2010]

Purification:
- partial; Escherichia coli [Etienne 2003]
- partially purified by (NH4)2SO4 precipitation (30-60% saturation) from MsrA/MsrB double mutants; Escherichia coli [Etienne 2003]
- recombinant enzyme; Escherichia coli [Lin 2007]

Names used:
- fRMsr; Escherichia coli, Thermoplasma acidophilum [Weissbach 2005, Etienne 2003, Lin 2007, Kim 2014b]
- methionine sulfoxide reductase; Escherichia coli [Etienne 2003]
- methionine-R-sulfoxide reductase; Thermoplasma acidophilum [Kim 2014a, Kim 2014b]
- NMV_2074 (locus name); Neisseria meningitidis [Gruez 2010]
- TafRMsr; Thermoplasma acidophilum [Kim 2014a]

References:
[Weissbach 2005] Weissbach, H.; Resnick, L.; Brot, N. Methionine sulfoxide reductases: history and cellular role in protecting against oxidative damage (2005), Biochim. Biophys. Acta, 1703, 203-212.
[Etienne 2003] Etienne, F.; Spector, D.; Brot, N.; Weissbach, H. A methionine sulfoxide reductase in Escherichia coli that reduces the R enantiomer of methionine sulfoxide (2003), Biochem. Biophys. Res. Commun., 300, 378-382.
[Lin 2007] Lin, Z.; Johnson, L.C.; Weissbach, H.; Brot, N.; Lively, M.O.; Lowther, W.T. Free methionine-(R)-sulfoxide reductase from Escherichia coli reveals a new GAF domain function (2007), Proc. Natl. Acad. Sci. USA, 104, 9597-9602.
[Gruez 2010] Gruez, A.; Libiad, M.; Boschi-Muller, S.; Branlant, G. Structural and biochemical characterization of free methionine-R-sulfoxide reductase from Neisseria meningitidis (2010), J. Biol. Chem., 285, 25033-25043.
[Kim 2014a] Kim, H.S.; Kwak, G.H.; Lee, K.; Jo, C.H.; Hwang, K.Y.; Kim, H.Y. Structural and biochemical analysis of a type II free methionine-R-sulfoxide reductase from Thermoplasma acidophilum (2014), Arch. Biochem. Biophys., 560, 10-9.
[Kim 2014b] Kim, H.S.; Kwak, G.H.; Lee, K.; Jo, C.H.; Hwang, K.Y.; Kim, H.Y. Structural and biochemical analysis of a type II free methionine-R-sulfoxide reductase from Thermoplasma acidophilum (2014), Arch. Biochem. Biophys., 560, 10-19.